DUSP3 (dual specificity phosphatase 3)
Signalling relations curated in SPIKE. Organism: Homo sapiens.

Upstream: SYK activates (+) DUSP3 by phosphorylation [Alonso 2003, PMID 12447358]
Upstream: ZAP70 activates (+) DUSP3 by phosphorylation [Alonso 2003, PMID 12447358]
Interacts with: ZAP70 [PMID 12447358]; HLA-B (Y2H) [PMID 17145710, 17353931]; FGF7 (IP) [PMID 16189514]; MCC (Y2H) [PMID 17145710]